hsa-miR-154*
Organism: Homo sapiens
Identifier: MIMAT0000453

Regulation collected from pathway and interaction resources:
1. HNF4A (Hepatocyte nuclear factor 4-alpha) induces transcription of hsa-miR-154* [TransmiR; PMID 23775631]